# The Legionella Major-Outer Membrane Protein (LM-OMP) Family (TC 1.B.57)

Transporter Classification Database family. Class 1: Channels/Pores; subclass 1.B: β-Barrel Porins. Superfamily: Outer Membrane Pore-forming Protein I (OMPP-I) Superfamily.

The genome of Legionella pneumophila reveals the presence of a large number of genes coding for eukaryotic-like proteins. Khemiri et al. (2008) identified proteins in L. pneumophila whose sequences share similarities with those of eukaryotic polypeptides (lpg0211, lpg1974 and lpg1982). In eukaryotes, the corresponding proteins (PBR, peripheral benzodiazepine receptor; VDAC, voltage-dependant anion channel; and CypD, cyclophilin D) participate in the formation of the mammalian mitochondrial permeability transition pore (MPTP), a complex involved in cell apoptosis. Lpg1974 is a major OMP of Legionella and may be a porin. Multiple paralogues are sometimes formed in a single bacterium.